hsa-miR-4493
Mus musculus, miRTarBase

Content: experimentally tested microRNA to target interactions; genes are those of the organism named

Weak evidence from HITS-CLIP聽, PMID 24038734 (1):
- Tnfrsf10b (tumor necrosis factor receptor superfamily, member 10b)
